Organism: Homo sapiens
Source: CollecTRI2
Regulator class: candidate transcription cofactor
Content: signed links from curated resources and from text mining of abstracts (ExTRI2); counts in brackets are statements of an increase or a decrease

Activated targets (82):
- ABCA1 (ATP binding cassette subfamily A member 1): ExTRI2; PMID 28232480
- ABCG1 (ATP binding cassette subfamily G member 1): ExTRI2 (2 up, 0 down); PMID 28232480
- ACTA1 (actin alpha 1, skeletal muscle): ExTRI2; PMID 24998956
- AKT1 (AKT serine/threonine kinase 1): ExTRI2 (12 up, 3 down); PMID 20382860, 17504983, 18299320, 18167217, 25200832, 12832543, 20197463, 32023458 and 3 more
- ALPP (alkaline phosphatase, placental): ExTRI2; PMID 36672159
- ANXA2 (annexin A2): ExTRI2 (2 up, 0 down); PMID 19502736, 18494762
- AR (androgen receptor): ExTRI2 (9 up, 3 down); PMID 35545365, 22362414, 24222130, 32948192, 19767773, 37023333, 33671134, 30807779
- ATG7 (autophagy related 7): ExTRI2 (2 up, 0 down); PMID 27174198, 32145546
- BCL2 (BCL2 apoptosis regulator): ExTRI2 (7 up, 0 down); PMID 11023606, 30902393, 11236929, 11965498, 23607212, 34975454
- BCL2L1 (BCL2 like 1): ExTRI2; PMID 27903966
- CASQ2 (calsequestrin 2): ExTRI2; PMID 22140065
- CCNG1 (cyclin G1): ExTRI2; PMID 31115576
- CDKN1A (cyclin dependent kinase inhibitor 1A): ExTRI2 (9 up, 5 down); PMID 12038984, 18089808, 26931434, 18263706, 24143227, 11965498, 11023606, 11236929
- CFLAR (CASP8 and FADD like apoptosis regulator): ExTRI2 (2 up, 1 down); PMID 23853530, 26887051, 27903966
- CSF1 (colony stimulating factor 1): ExTRI2; PMID 18575275
- CSF2 (colony stimulating factor 2): ExTRI2 (2 up, 0 down); PMID 28232480
- CXCL8 (C-X-C motif chemokine ligand 8): ExTRI2 (6 up, 0 down); PMID 22031759, 19100307, 19085995, 35028455
- ELK1 (ETS transcription factor ELK1): ExTRI2; PMID 32145546
- ERBB2 (erb-b2 receptor tyrosine kinase 2): ExTRI2; PMID 4125859, 24876102
- ERCC1 (ERCC excision repair 1, endonuclease non-catalytic subunit): ExTRI2; PMID 26348464
- ESR1 (estrogen receptor 1): ExTRI2; PMID 26381739
- EZR (ezrin): ExTRI2; PMID 31082616
- FGF2 (fibroblast growth factor 2): ExTRI2; PMID 16527988
- FN1 (fibronectin 1): ExTRI2 (2 up, 0 down); PMID 26859835, 25130271
- FOS (Fos proto-oncogene, AP-1 transcription factor subunit): ExTRI2; PMID 16322258
- G6PD (glucose-6-phosphate dehydrogenase): ExTRI2 (11 up, 0 down); PMID 36321738, 27711253, 29510140, 23684648, 33557752, 28257891
- GCH1 (GTP cyclohydrolase 1): ExTRI2; PMID 18241680
- GJA1 (gap junction protein alpha 1): ExTRI2; PMID 26320187
- GOT2 (glutamic-oxaloacetic transaminase 2): ExTRI2; PMID 24626937
- GPX1 (glutathione peroxidase 1): ExTRI2; PMID 20439823
- GPX4 (glutathione peroxidase 4): ExTRI2 (3 up, 0 down); PMID 35053196, 36321738
- GSR (glutathione-disulfide reductase): ExTRI2 (3 up, 0 down); PMID 30256412, 25573372, 10699971
- HMOX1 (heme oxygenase 1): ExTRI2; PMID 37575200
- HSF1 (heat shock transcription factor 1): ExTRI2 (2 up, 0 down); PMID 16624816
- HSPA1A (heat shock protein family A (Hsp70) member 1A): ExTRI2; PMID 16624816
- HSPB8 (heat shock protein family B (small) member 8): ExTRI2; PMID 33222991
- ICAM1 (intercellular adhesion molecule 1): ExTRI2; PMID 19020532
- IL10 (interleukin 10): ExTRI2 (3 up, 1 down); PMID 37583307, 18575275, 18566345, 18624936, 19769459
- IL12B (interleukin 12B): ExTRI2; PMID 19109201
- IL23A (interleukin 23 subunit alpha): ExTRI2; PMID 19109201
- IL6 (interleukin 6): ExTRI2 (14 up, 5 down); PMID 23783659, 20732391, 21811758, 24143227, 7865847, 31126962, 19109201, 19879248 and 3 more
- IVL (involucrin): ExTRI2; PMID 19675578
- JUN (Jun proto-oncogene, AP-1 transcription factor subunit): ExTRI2; PMID 15911090, 19997117
- KRT10 (keratin 10): ExTRI2; PMID 21081267
- LDLR (low density lipoprotein receptor): ExTRI2; PMID 33792343, 33022407
- MBP (myelin basic protein): ExTRI2; PMID 9482255
- MED29 (mediator complex subunit 29): ExTRI2; PMID 35526007
- MMP11 (matrix metallopeptidase 11): ExTRI2; PMID 21717573
- MMP9 (matrix metallopeptidase 9): ExTRI2 (5 up, 0 down); PMID 11263990, 16340246, 21717573
- MYC (MYC proto-oncogene, bHLH transcription factor): ExTRI2; PMID 26381739
- NFKBIA (NFKB inhibitor alpha): ExTRI2 (2 up, 0 down); PMID 19085995, 19247578
- NGFR (nerve growth factor receptor): ExTRI2; PMID 19656944
- NTRK1 (neurotrophic receptor tyrosine kinase 1): ExTRI2 (2 up, 0 down); PMID 19656944
- OCLN (occludin): ExTRI2; PMID 36796737
- PA2G4 (proliferation-associated 2G4): ExTRI2; PMID 24798454
- PCNA (proliferating cell nuclear antigen): ExTRI2; PMID 38041016
- PGP (phosphoglycolate phosphatase): ExTRI2; PMID 21784846
- PIP5K1C (phosphatidylinositol-4-phosphate 5-kinase type 1 gamma): ExTRI2; PMID 37010714
- PLA2G10 (phospholipase A2 group X): ExTRI2; PMID 16322258
- PLAU (plasminogen activator, urokinase): ExTRI2; PMID 14984058
- POU4F2 (POU class 4 homeobox 2): ExTRI2; PMID 21279488
- PRDX5 (peroxiredoxin 5): ExTRI2; PMID 30256412
- PRRT2 (proline rich transmembrane protein 2): ExTRI2; PMID 27178349
- PRRX1 (paired related homeobox 1): ExTRI2 (2 up, 0 down); PMID 29424489
- RPS6KA1 (ribosomal protein S6 kinase A1): ExTRI2; PMID 20197463
- SLC25A4 (solute carrier family 25 member 4): ExTRI2; PMID 31817787
- SLC7A11 (solute carrier family 7 member 11): ExTRI2 (2 up, 0 down); PMID 36321738
- SNAI1 (snail family transcriptional repressor 1): ExTRI2 (4 up, 0 down); PMID 29424489, 24998956, 26348464
- SNAI2 (snail family transcriptional repressor 2): ExTRI2; PMID 25130271
- SOD2 (superoxide dismutase 2): ExTRI2 (6 up, 0 down); PMID 12385642, 14975446
- SPP1 (secreted phosphoprotein 1): ExTRI2; PMID 26859835
- TEK (TEK receptor tyrosine kinase): ExTRI2 (3 up, 0 down); PMID 22543210
- TFRC (transferrin receptor): ExTRI2 (2 up, 0 down); PMID 36321738
- TJP1 (tight junction protein 1): ExTRI2; PMID 36796737
- TLR4 (toll like receptor 4): ExTRI2; PMID 32888229, 31817787
- TNF (tumor necrosis factor): ExTRI2 (4 up, 2 down); PMID 12385642, 19109201, 37583307, 29662435, 21245386, 31938111, 19020532
- TTN (titin): ExTRI2; PMID 37985159
- TWIST1 (twist family bHLH transcription factor 1): ExTRI2 (3 up, 0 down); PMID 31126962, 23492367
- TXNRD1 (thioredoxin reductase 1): ExTRI2; PMID 37575200
- VEGFA (vascular endothelial growth factor A): ExTRI2 (8 up, 2 down); PMID 23783659, 21225223, 24142570, 29532457
- VEGFC (vascular endothelial growth factor C): ExTRI2 (3 up, 0 down); PMID 25450396
- VIM (vimentin): ExTRI2 (4 up, 2 down); PMID 20525429, 22886594, 16264267, 25130271, 11746764, 37355466, 20427712

Repressed targets (82):
- CDK1 (cyclin dependent kinase 1): ExTRI2 (0 up, 2 down); PMID 11965498, 11023606
- TNNI3 (troponin I3, cardiac type): ExTRI2; PMID 31938111
- PSME1 (proteasome activator subunit 1): ExTRI2; PMID 22185976
- EFS (embryonal Fyn-associated substrate): ExTRI2 (1 up, 1 down); PMID 10803458
- DES (desmin): ExTRI2 (1 up, 1 down); PMID 10656759, 17513494, 21998265
- CAT (catalase): ExTRI2; PMID 9249050
- TRIM63 (tripartite motif containing 63): ExTRI2 (0 up, 2 down); PMID 19528257
- PTEN (phosphatase and tensin homolog): ExTRI2 (0 up, 3 down); PMID 22907762
- FBXO32 (F-box protein 32): ExTRI2 (0 up, 2 down); PMID 19528257
- TXN (thioredoxin): ExTRI2 (1 up, 1 down); PMID 26887051, 30256412
- MAPT (microtubule associated protein tau): ExTRI2 (0 up, 2 down); PMID 25990227, 29298892
- TNNT2 (troponin T2, cardiac type): ExTRI2; PMID 26452515
- KLK3 (kallikrein related peptidase 3): ExTRI2 (1 up, 1 down); PMID 16322258
- ACSL4 (acyl-CoA synthetase long chain family member 4): ExTRI2; PMID 38041016
- PRDX2 (peroxiredoxin 2): ExTRI2; PMID 17504983
- AQP5 (aquaporin 5): ExTRI2; PMID 17071584
- NLRC5 (NLR family CARD domain containing 5): ExTRI2 (1 up, 1 down); PMID 37113720
- CD1B (CD1b molecule): ExTRI2; PMID 17823891
- MMP13 (matrix metallopeptidase 13): ExTRI2; PMID 29180567
- CFTR (CF transmembrane conductance regulator): ExTRI2 (1 up, 1 down); PMID 26582473, 33923911
- BMP15 (bone morphogenetic protein 15): ExTRI2 (0 up, 2 down); PMID 20465849, 24391762
- MAPKAPK5 (MAPK activated protein kinase 5): ExTRI2; PMID 16333981
- CD86 (CD86 molecule): ExTRI2 (1 up, 1 down); PMID 27178349, 17823891
- PRKD1 (protein kinase D1): ExTRI2; PMID 18583709
- PTGS2 (prostaglandin-endoperoxide synthase 2): ExTRI2; PMID 10825190
- BECN1 (beclin 1): ExTRI2; PMID 36474716
- CYCS (cytochrome c, somatic): ExTRI2 (0 up, 2 down); PMID 12855565, 11784858
- PCSK9 (proprotein convertase subtilisin/kexin type 9): ExTRI2; PMID 33792343, 33022407
- ABCB1 (ATP binding cassette subfamily B member 1): ExTRI2 (1 up, 2 down); PMID 21784846, 10816597, 24882106
- RBL2 (RB transcriptional corepressor like 2): ExTRI2 (0 up, 2 down); PMID 30166342
- CBY2 (chibby family member 2): ExTRI2; PMID 34937824
- CCNB1 (cyclin B1): ExTRI2 (1 up, 1 down); PMID 31115576, 11236929
- IKBKB (inhibitor of nuclear factor kappa B kinase subunit beta): ExTRI2; PMID 29662435, 19247578
- CFL1 (cofilin 1): ExTRI2; PMID 19562804
- CCND1 (cyclin D1): ExTRI2 (0 up, 2 down); PMID 11965498, 11023606
- PRDX1 (peroxiredoxin 1): ExTRI2; PMID 30256412
- FOXP3 (forkhead box P3): ExTRI2; PMID 30287503
- SYT1 (synaptotagmin 1): ExTRI2; PMID 19247578
- CASP9 (caspase 9): ExTRI2 (0 up, 3 down); PMID 19047919, 10544189, 24391005
- CD274 (CD274 molecule): ExTRI2 (1 up, 1 down); PMID 37113720
- MAPK8 (mitogen-activated protein kinase 8): ExTRI2; PMID 19540014
- CD1A (CD1a molecule): ExTRI2; PMID 17823891
- CASP3 (caspase 3): ExTRI2 (3 up, 12 down); PMID 10803458, 10544189, 22238643, 20465849, 16114012, 11444529, 33830024, 17395183 and 6 more
- BBC3 (BCL2 binding component 3): ExTRI2; PMID 31938111
- MMP1 (matrix metallopeptidase 1): ExTRI2; PMID 33614662
- SOD1 (superoxide dismutase 1): ExTRI2 (0 up, 2 down); PMID 22993064, 19335999
- MMP3 (matrix metallopeptidase 3): ExTRI2; PMID 33614662
- DDIT3 (DNA damage inducible transcript 3): ExTRI2; PMID 34571827
- STAT6 (signal transducer and activator of transcription 6): ExTRI2; PMID 34649353
- HBB (hemoglobin subunit beta): ExTRI2; PMID 10825190
- CCNA2 (cyclin A2): ExTRI2 (0 up, 3 down); PMID 11965498, 11236929, 11023606
- IFNG (interferon gamma): ExTRI2; PMID 30131526
- BCL2L11 (BCL2 like 11): ExTRI2 (0 up, 4 down); PMID 29048431, 34571827
- CD163 (CD163 molecule): ExTRI2; PMID 18575275
- CASP8 (caspase 8): ExTRI2; PMID 20465849
- CERS1 (ceramide synthase 1): ExTRI2 (0 up, 3 down); PMID 37689067
- TP53 (tumor protein p53): ExTRI2 (3 up, 3 down); PMID 18263706, 26381739, 34477462, 19540014, 35453647, 20363884
- CXCL3 (C-X-C motif chemokine ligand 3): ExTRI2; PMID 24143227
- HSPA1B (heat shock protein family A (Hsp70) member 1B): ExTRI2; PMID 19997117
- BGLAP (bone gamma-carboxyglutamate protein): ExTRI2 (2 up, 3 down); PMID 23783659, 21811758, 21427224, 26151374
- E2F4 (E2F transcription factor 4): ExTRI2 (0 up, 2 down); PMID 30166342
- FSD1 (fibronectin type III and SPRY domain containing 1): ExTRI2; PMID 24982356
- STMN1 (stathmin 1): ExTRI2; PMID 19562804
- RAPGEF5 (Rap guanine nucleotide exchange factor 5): ExTRI2; PMID 24141048
- THBS1 (thrombospondin 1): ExTRI2; PMID 18575275
- IL1B (interleukin 1 beta): ExTRI2 (4 up, 3 down); PMID 12385642, 27976724, 31126962, 37583307, 19109201, 18566345, 31938111
- NEFH (neurofilament heavy chain): ExTRI2; PMID 19020009
- MAPK14 (mitogen-activated protein kinase 14): ExTRI2; PMID 15911090, 17504983, 25746357
- MAPK1 (mitogen-activated protein kinase 1): ExTRI2 (1 up, 1 down); PMID 11965498, 20197463
- MAP3K5 (mitogen-activated protein kinase kinase kinase 5): ExTRI2 (0 up, 2 down); PMID 22357851, 19052195, 17504983
- CDKN1B (cyclin dependent kinase inhibitor 1B): ExTRI2; PMID 24143227
- LATS1 (large tumor suppressor kinase 1): ExTRI2; PMID 27555231
- MAP2K4 (mitogen-activated protein kinase kinase 4): ExTRI2; PMID 35573833
- CDH1 (cadherin 1): ExTRI2 (4 up, 4 down); PMID 18596079, 29424489, 22886594, 24998956, 14984058, 25130271, 26348464, 37355466
- RHOA (ras homolog family member A): ExTRI2; PMID 24141048
- HNRNPD (heterogeneous nuclear ribonucleoprotein D): ExTRI2; PMID 23530064
- MOB1A (MOB kinase activator 1A): ExTRI2; PMID 27555231
- BAX (BCL2 associated X, apoptosis regulator): ExTRI2 (2 up, 8 down); PMID 18299320, 26515559, 20363884, 29604279, 25962073
- GDF9 (growth differentiation factor 9): ExTRI2 (0 up, 2 down); PMID 20465849, 24391762
- PRKCD (protein kinase C delta): ExTRI2 (0 up, 3 down); PMID 15806174, 15731106, 17616692
- DAXX (death domain associated protein): ExTRI2 (1 up, 3 down); PMID 31615977
- APP (amyloid beta precursor protein): ExTRI2; PMID 30213552

Targets with no sign in the literature, given a positive sign by the database's default rules (45):
- ACAN (aggrecan): ExTRI2; PMID 10855699
- APOA1 (apolipoprotein A1): ExTRI2; PMID 28248227
- BMAL1 (basic helix-loop-helix ARNT like 1): ExTRI2; PMID 34239687
- CKM (creatine kinase, M-type): ExTRI2; PMID 28248227
- CRYAB (crystallin alpha B): ExTRI2; PMID 9665826
- CS (citrate synthase): ExTRI2; PMID 9029143, 34055216, 8093612, 28130664
- DDX5 (DEAD-box helicase 5): ExTRI2; PMID 35965411
- DNAJA3 (DnaJ heat shock protein family (Hsp40) member A3): ExTRI2; PMID 22692211
- EIF3A (eukaryotic translation initiation factor 3 subunit A): ExTRI2; PMID 10859165
- EIF4E (eukaryotic translation initiation factor 4E): ExTRI2; PMID 36686743, 20101233
- EIF4G1 (eukaryotic translation initiation factor 4 gamma 1): ExTRI2; PMID 10859165
- F13A1 (coagulation factor XIII A chain): ExTRI2; PMID 7915282
- GATA1 (GATA binding protein 1): ExTRI2; PMID 20410505
- GFAP (glial fibrillary acidic protein): ExTRI2; PMID 12594732
- HDAC6 (histone deacetylase 6): ExTRI2; PMID 22238643
- HRAS (HRas proto-oncogene, GTPase): ExTRI2; PMID 25840912
- HSP90AA1 (heat shock protein 90 alpha family class A member 1): ExTRI2; PMID 28869891
- HSPA4 (heat shock protein family A (Hsp70) member 4): ExTRI2; PMID 28026811
- HSPA9 (heat shock protein family A (Hsp70) member 9): ExTRI2; PMID 28248227
- HSPBAP1 (HSPB1 associated protein 1): ExTRI2; PMID 12939738
- KRT8 (keratin 8): ExTRI2; PMID 23983585
- LPL (lipoprotein lipase): ExTRI2; PMID 18583709
- LYZ (lysozyme): ExTRI2; PMID 25754041
- MCAM (melanoma cell adhesion molecule): ExTRI2; PMID 14984058
- MDH1 (malate dehydrogenase 1): ExTRI2; PMID 28248227
- MEN1 (menin 1): ExTRI2; PMID 34711954
- MPG (N-methylpurine DNA glycosylase): ExTRI2; PMID 35598382
- MSR1 (macrophage scavenger receptor 1): ExTRI2; PMID 23939398
- PDHB (pyruvate dehydrogenase E1 subunit beta): ExTRI2; PMID 28248227
- PEA15 (proliferation and apoptosis adaptor protein 15): ExTRI2; PMID 22179576
- PIK3R1 (phosphoinositide-3-kinase regulatory subunit 1): ExTRI2; PMID 18299320
- PYGM (glycogen phosphorylase, muscle associated): ExTRI2; PMID 28248227
- SCARF1 (scavenger receptor class F member 1): ExTRI2; PMID 37664744
- SMURF2 (SMAD specific E3 ubiquitin protein ligase 2): ExTRI2; PMID 30279146
- SQSTM1 (sequestosome 1): ExTRI2; PMID 36701233
- SRL (sarcalumenin): ExTRI2; PMID 28248227
- SRSF10 (serine and arginine rich splicing factor 10): ExTRI2; PMID 16339078
- STAT2 (signal transducer and activator of transcription 2): ExTRI2; PMID 22238643
- STAT3 (signal transducer and activator of transcription 3): ExTRI2; PMID 37113720
- STAT4 (signal transducer and activator of transcription 4): ExTRI2; PMID 34431214
- STX7 (syntaxin 7): ExTRI2; PMID 16940215
- SYK (spleen associated tyrosine kinase): ExTRI2; PMID 17303097
- TNNT3 (troponin T3, fast skeletal type): ExTRI2; PMID 28248227
- TPI1 (triosephosphate isomerase 1): ExTRI2; PMID 28248227
- YAP1 (Yes1 associated transcriptional regulator): ExTRI2; PMID 27555231

Regulator: HSPB1 (heat shock protein family B (small) member 1)
